Pathway figure: Biosynthetic pathway for gentamicin and the proposed strategy for gentamicin B biosynthetic pathway (inside the dashed line)
Paper: Assembly of a novel biosynthetic pathway for gentamicin B production in Micromonospora echinospora. Xianpu Ni, et al. Microb Cell Fact. 2016;15:1. PMC4700567, F1
